Curated chemical-gene interactions, Comparative Toxicogenomics Database
Organism: Homo sapiens

Interactions in context:
- CDH13 gene SNP affects the susceptibility to the compound (PMID 25622337)
- CDYL2 gene SNP affects the susceptibility to the compound (PMID 25622337)
- DNER gene SNP affects the susceptibility to the compound (PMID 25622337)
- GNA14 gene SNP affects the susceptibility to the compound (PMID 25622337)
- GRIP1 gene SNP affects the susceptibility to the compound (PMID 25622337)
- MRTFB gene SNP affects the susceptibility to the compound (PMID 25622337)
- PLXNA2 gene SNP affects the susceptibility to the compound (PMID 25622337)

Compound: 3-chloro-4-(dichloromethyl)-5-hydroxy-2(5H)-furanone (MeSH C054121)
